Schematic showing the proposed TRPV4-NCX-IP3R1 signaling complex transduction pathway
TRPV4 Complexes With the Na+/Ca2+ Exchanger and IP3 Receptor 1 to Regulate Local Intracellular Calcium and Tracheal Tension in Mice. Jie Zhang, et al. Front Physiol. 2019;10:1471. PMC6910018, F7

Schematic showing the proposed TRPV4-NCX-IP3R1 signaling complex transduction pathway. Carbachol binds with a G protein-coupled receptor to induce an IP3-mediated Ca2+ release from the sarcoplasmic reticulum. The physical interaction of the IP3 receptor activates a TRPV4-mediated increase in local Ca2+, which stimulates the adjacent NCX to induce Ca2+ efflux.

Possible Homo sapiens genes, matched automatically to the figure's text: CAT, TRPV4, TLX2, ITPR1
